MNXR155477: Diacylglycerol acylhydrolase (22:6(4Z,7Z,10Z,13Z,16Z,19Z)/18:3(9Z,12Z,15Z))

Reaction: 1,2-Diacyl-sn-glycerol(22:6(4Z,7Z,10Z,13Z,16Z,19Z)/18:3(9Z,12Z,15Z)) + H2O = 1-acylglycerol (22:6(4Z,7Z,10Z,13Z,16Z,19Z)) + (9Z,12Z,15Z)-octadecatrienoate
Not balanced or not checked.
Compounds:
- 1,2-Diacyl-sn-glycerol(22:6(4Z,7Z,10Z,13Z,16Z,19Z)/18:3(9Z,12Z,15Z)) (MNXM1091582; biggM:12dgr226n3183n3)
- H2O (WATER; mnx:WATER), H2O, charge 0, SMILES [H]O[H]
- 1-acylglycerol (22:6(4Z,7Z,10Z,13Z,16Z,19Z)) (MNXM1093337; biggM:mag226n3)
- (9Z,12Z,15Z)-octadecatrienoate (MNXM1108303; chebi:32387), C18H29O2, charge -1, SMILES CC/C=C\C/C=C\C/C=C\CCCCCCCC(=O)[O-]

The same reaction in each source database:
- BiGG DAGAH_DHA_ALNA_c (Diacylglycerol acylhydrolase (22:6(4Z,7Z,10Z,13Z,16Z,19Z)/18:3(9Z,12Z,15Z))): H+ + Alpha-Linolenic acid, C18:3, n-3 + 1-acylglycerol (22:6(4Z,7Z,10Z,13Z,16Z,19Z)) = H2O H2O + 1,2-Diacyl-sn-glycerol(22:6(4Z,7Z,10Z,13Z,16Z,19Z)/18:3(9Z,12Z,15Z))
